Ligand: dynorphin A-(1-8)
Type: peptide

Targets:
δ receptor [OPRD1] (agonist, partial agonist; pKi 8.4; human; PMID 9686407)
κ receptor [OPRK1] (agonist, full agonist; pKi 8.0-9.9; human; PMID 9686407, 7624359, 1967312)
κ receptor [Oprk1] (agonist, full agonist; pIC50 9.7; mouse; PMID 8393575)
μ receptor [OPRM1] (agonist, full agonist; pKi 8.4; human; PMID 9686407)